D-alanine biosynthesis in Shewanella baltica (strain OS195)

Class: Amino-acid biosynthesis

Sub-pathway: D-alanine from L-alanine
Step 1 of 1: Alanine racemase, gene alr (Sbal195_0747), UniProt A9L126, EC 5.1.1.1
  L-alanine = D-alanine [RHEA:20249]
  Cofactors: pyridoxal 5'-phosphate
  Evidence for the pathway: by sequence model
